# glucan 1,4-alpha-maltotetraohydrolase
KEGG ortholog K22253
Symbol: mta
EC: 3.2.1.60

Functional classification
  KEGG Orthology (KO) > Not Included in Pathway or Brite > Unclassified: metabolism > Enzymes with EC numbers
  Enzymes > 3. Hydrolases > 3.2  Glycosylases > 3.2.1  Glycosidases, i.e. enzymes that hydrolyse O- and S-glycosyl compounds > 3.2.1.60  glucan 1,4-alpha-maltotetraohydrolase

Cross-references
  COG: COG0366
  GO: 0033910
  CAZy: GH13 CBM20

References
  Zhou JH et al. Nucleotide sequence of the maltotetraohydrolase gene from Pseudomonas saccharophila. FEBS Lett 255:37-41 (1989) PMID:2676600
